Guard Cell Abscisic Acid Signaling (SBML model, repository sybila/biodivine-boolean-models) (part 1 of 2)

Publication: PMID 16968132

Plants both lose water and take in carbon dioxide through microscopic stomatal pores, each of which is regulated by a surrounding pair of guard cells. During drought, the plant hormone abscisic acid (ABA) inhibits stomatal opening and promotes stomatal closure, thereby promoting water conservation. Dozens of cellular components have been identified to function in ABA regulation of guard cell volume and thus of stomatal aperture, but a dynamic description is still not available for this complex process. Here we synthesize experimental results into a consistent guard cell signal transduction network for ABA-induced stomatal closure, and develop a dynamic model of this process. Our model captures the regulation of more than 40 identified network components, and accords well with previous experimental results at both the pathway and whole-cell physiological level. By simulating gene disruptions and pharmacological interventions we find that the network is robust against a significant fraction of possible perturbations. Our analysis reveals the novel predictions that the disruption of membrane depolarizability, anion efflux, actin cytoskeleton reorganization, cytosolic pH increase, the phosphatidic acid pathway, or K(+) efflux through slowly activating K(+) channels at the plasma membrane lead to the strongest reduction in ABA responsiveness. Initial experimental analysis assessing ABA-induced stomatal closure in the presence of cytosolic pH clamp imposed by the weak acid butyrate is consistent with model prediction. Simulations of stomatal response as derived from our model provide an efficient tool for the identification of candidate manipulations that have the best chance of conferring increased drought stress tolerance and for the prioritization of future wet bench analyses. Our method can be readily applied to other biological signaling networks to identify key regulatory components in systems where quantitative information is limited.

Compartments: extracellular; cytosol

Species
- GCR1 [extracellular]: symbol S_15; fixed. G-protein-coupled receptor 1 [Arabidopsis thaliana (thale cress)]
- ABH1 [extracellular]: symbol S_33; fixed. Nuclear cap-binding protein subunit 1 Part of a cap binding complex that binds the 5' mRNA cap.
- ERA1 [extracellular]: symbol S_40; fixed. Farnesyltransferase subunit beta [Arabidopsis thaliana (thale cress)]
- ABA [extracellular]: symbol S_43; fixed. Abscisic Acid Molecular Formula: C15
- cADPR [cytosol]: symbol S_1; initial 0; levels 0-1. Cyclic ADP-ribose PubChem ID: 123847
- PLC [cytosol]: symbol S_2; initial 0; levels 0-1. Phosphoinositide phospholipase C 1 [Arabidopsis thaliana (thale cress)] Uniprot ID: Q39032
- GPA1 [cytosol]: symbol S_3; initial 0; levels 0-1. Guanine nucleotide-binding protein alpha-1 subunit [Arabidopsis thaliana(thale cress)]
- Actin [cytosol]: symbol S_4; initial 0; levels 0-1. Actin (Homo sapiens) Uniprot ID: P60709 Gene Name: ACTB Gene ID: 60
- Malate [cytosol]: symbol S_5; initial 0; levels 0-1. Malate PubChem ID:
- RAC1 [cytosol]: symbol S_6; initial 0; levels 0-1. Ras-related C3 botulinum toxin substrate 1 (rho family, small GTP binding protein
- HTPase [cytosol]: symbol S_7; initial 0; levels 0-1. H(+)-ATPase 1 [Arabidopsis thaliana (thale cress)] UniProt ID: P20649
- NIA12 [cytosol]: symbol S_8; initial 0; levels 0-1. Represents nitrate reductase [1], either: Nitrate Reductase 1 (Arabidopsis thaliana) UniProt ID: P11832
- AGB1 [cytosol]: symbol S_9; initial 0; levels 0-1. Heterotrimeric G protein b component Also known as: Guanine nucleotide-binding protein subunit beta UniProt ID: P49177
- ROS [cytosol]: symbol S_10; initial 0; levels 0-1. Represents reactive oxygen intermediaries/species.
- KOUT [cytosol]: symbol S_11; initial 0; levels 0-1. K+ efflux through slowly activating outwardly-rectifying K+ channels at the plasma membrane [1].
- RCN1 [cytosol]: symbol S_12; initial 0; levels 0-1. Serine/threonine-protein phosphatase 2A regulatory subunit A alpha isoform [Arabidopsis thaliana (thale cress)]
- OST1 [cytosol]: symbol S_13; initial 0; levels 0-1. Protein Kinase Open Stomata 1 UniProt ID: Q940H6 Gene Name: OST1
- InsP6 [cytosol]: symbol S_14; initial 0; levels 0-1. Inositol hexaphosphate PubChem ID:
- CaIM [cytosol]: symbol S_16; initial 0; levels 0-1. Represents Ca2+ influx across the plasma membrane [1].
- ADPRc [cytosol]: symbol S_17; initial 0; levels 0-1. ADP Ribose Cyclase (Homo sapiens) UniProt ID: P28907 Gene Name: CD38 Gene ID: 952
- ABI1 [cytosol]: symbol S_18; initial 0; levels 0-1. Represents two protein phosphatases [1]: Protein Phosphatase 2C
- KEV [cytosol]: symbol S_19; initial 0; levels 0-1. K+ efflux from the vacuole to the cytosol  [1].
- Atrboh [cytosol]: symbol S_20; initial 0; levels 0-1. NADPH oxidase respiratory burst oxidase UniProt ID: O48538
- PLD [cytosol]: symbol S_21; initial 0; levels 0-1. Uniprot ID: Q13393 Uniprot ID: O14939 Uniprot ID: Q8N7P1 Uniprot ID: Q8IV08
- ROP10 [cytosol]: symbol S_22; initial 0; levels 0-1. Rac-like GTP-binding protein ARAC8 [Arabidopsis thaliana(thale cress)] UniProt ID: Q9SU67
- NO [cytosol]: symbol S_23; initial 0; levels 0-1. Nitric Oxide PubChem ID: 145068 Mole
- Depolar [cytosol]: symbol S_24; initial 0; levels 0-1. Plasma membrane depolarization [1].
- NOS [cytosol]: symbol S_25; initial 0; levels 0-1
- S1P [cytosol]: symbol S_26; initial 0; levels 0-1. Sphingosine-1-phosphate PubChem ID: 5283560
- InsPK [cytosol]: symbol S_27; initial 0; levels 0-1. Inositol polyphosphate multikinase alpha UniProt ID: Q9LY23
- Ca2_ATPase [cytosol]: symbol S_28; initial 0; levels 0-1. Represents Ca2+ and Ca2+/H+ antiporters responsible for Ca2+ efflux at the plasma membrane [1]. Includes: Calcium-transporting ATPase 1 UniProt ID: Q37145 Gene Name: ACA1
- SphK [cytosol]: symbol S_29; initial 0; levels 0-1. Sphingosine Kinase UniProt ID: Q9NYA1 Gene Name: SPHK1 Gene
- PEPC [cytosol]: symbol S_30; initial 0; levels 0-1. Phosphoenolpyruvate carboxylase UniProt ID: Q9MAH0 Gene Name: PPC1